Pathway figure: SIRT1 regulates neuroendocrine secretion
Paper: The Regulatory Effect of SIRT1 on Extracellular Microenvironment Remodeling. Zhuo Wang, et al. Int J Biol Sci. 2021;17(1):89-96. PMC7757024, F2
Candidate Homo sapiens genes, from OCR of the figure and alias matching: TH, S100B, TSHR, SIRT1

Caption: SIRT1 regulates neuroendocrine secretion. (A) SIRT1 upregulates S100β release. (B) AGEs bind to RAGE and inactivates SIRT1/NRF2 pathway, and decreases TH secretion. (C) SIRT1 deacetylates PIP5Kγ to increase TSH release, and stimulates TH secretion.
